Pathway: peptidoglycan biosynthesis
Organism: Streptococcus pyogenes serotype M6 (strain ATCC BAA-946 / MGAS10394)

Class: Cell wall biogenesis

Member: D-alanine--D-alanine ligase, gene ddl (M6_Spy1185), UniProt Q5XB93, EC 6.3.2.4
  2 D-alanine + ATP = D-alanyl-D-alanine + ADP + phosphate + H(+) [RHEA:11224]
  Cofactors: Mg(2+), Mn(2+)
  Location: Cytoplasm
  Function: Cell wall formation.
  Evidence for the pathway: by sequence model
Member: Phospho-N-acetylmuramoyl-pentapeptide-transferase, gene mraY (M6_Spy1412), UniProt Q5XAL6, EC 2.7.8.13
  UDP-N-acetyl-alpha-D-muramoyl-L-alanyl-gamma-D-glutamyl-L-lysyl-D-alanyl-D-alanine + di-trans,octa-cis-undecaprenyl phosphate = Mur2Ac(oyl-L-Ala-gamma-D-Glu-L-Lys-D-Ala-D-Ala)-di-trans,octa-cis-undecaprenyl diphosphate + UMP [RHEA:21920]
  Cofactors: Mg(2+)
  Location: Cell membrane; Multi-pass membrane protein
  Evidence for the pathway: by sequence model
Member: UDP-N-acetylglucosamine 1-carboxyvinyltransferase 1, gene murA1 (M6_Spy0601), UniProt Q5XCX7, EC 2.5.1.7
  phosphoenolpyruvate + UDP-N-acetyl-alpha-D-glucosamine = UDP-N-acetyl-3-O-(1-carboxyvinyl)-alpha-D-glucosamine + phosphate [RHEA:18681]
  Location: Cytoplasm
  Evidence for the pathway: by sequence model
Member: UDP-N-acetylglucosamine 1-carboxyvinyltransferase 2, gene murA2 (M6_Spy1081), UniProt Q5XBJ7, EC 2.5.1.7
  phosphoenolpyruvate + UDP-N-acetyl-alpha-D-glucosamine = UDP-N-acetyl-3-O-(1-carboxyvinyl)-alpha-D-glucosamine + phosphate [RHEA:18681]
  Location: Cytoplasm
  Evidence for the pathway: by sequence model
Member: UDP-N-acetylenolpyruvoylglucosamine reductase, gene murB (M6_Spy0823), UniProt Q5XCA5, EC 1.3.1.98
  UDP-N-acetyl-alpha-D-muramate + NADP(+) = UDP-N-acetyl-3-O-(1-carboxyvinyl)-alpha-D-glucosamine + NADPH + H(+) [RHEA:12248]
  Cofactors: FAD
  Location: Cytoplasm
  Evidence for the pathway: by sequence model
Member: UDP-N-acetylmuramate--L-alanine ligase, gene murC (M6_Spy0318), UniProt Q5XDR0, EC 6.3.2.8
  UDP-N-acetyl-alpha-D-muramate + L-alanine + ATP = UDP-N-acetyl-alpha-D-muramoyl-L-alanine + ADP + phosphate + H(+) [RHEA:23372]
  Location: Cytoplasm
  Evidence for the pathway: by sequence model
Member: UDP-N-acetylmuramoylalanine--D-glutamate ligase, gene murD (M6_Spy1274), UniProt Q5XB04, EC 6.3.2.9
  UDP-N-acetyl-alpha-D-muramoyl-L-alanine + D-glutamate + ATP = UDP-N-acetyl-alpha-D-muramoyl-L-alanyl-D-glutamate + ADP + phosphate + H(+) [RHEA:16429]
  Location: Cytoplasm
  Evidence for the pathway: by sequence model
Member: UDP-N-acetylmuramoyl-L-alanyl-D-glutamate--L-lysine ligase, gene murE (M6_Spy0351), UniProt Q5XDM7, EC 6.3.2.7
  UDP-N-acetyl-alpha-D-muramoyl-L-alanyl-D-glutamate + L-lysine + ATP = UDP-N-acetyl-alpha-D-muramoyl-L-alanyl-gamma-D-glutamyl-L-lysine + ADP + phosphate + H(+) [RHEA:17969]
  Location: Cytoplasm
  Function: Catalyzes the addition of L-lysine to the nucleotide precursor UDP-N-acetylmuramoyl-L-alanyl-D-glutamate (UMAG) in the biosynthesis of bacterial cell-wall peptidoglycan.
  Evidence for the pathway: by sequence model
Member: UDP-N-acetylglucosamine--N-acetylmuramyl-(pentapeptide) pyrophosphoryl-undecaprenol N-acetylglucosamine transferase, gene murG (M6_Spy1273), UniProt Q5XB05, EC 2.4.1.227
  Mur2Ac(oyl-L-Ala-gamma-D-Glu-L-Lys-D-Ala-D-Ala)-di-trans,octa-cis-undecaprenyl diphosphate + UDP-N-acetyl-alpha-D-glucosamine = beta-D-GlcNAc-(1->4)-Mur2Ac(oyl-L-Ala-gamma-D-Glu-L-Lys-D-Ala-D-Ala)-di-trans,octa-cis-undecaprenyl diphosphate + UDP + H(+) [RHEA:23192]
  Location: Cell membrane; Peripheral membrane protein; Cytoplasmic side
  Function: Cell wall formation. Catalyzes the transfer of a GlcNAc subunit on undecaprenyl-pyrophosphoryl-MurNAc-pentapeptide (lipid intermediate I) to form undecaprenyl-pyrophosphoryl-MurNAc-(pentapeptide)GlcNAc (lipid intermediate II).
  Evidence for the pathway: by sequence model
Member: Glutamate racemase, gene murI (M6_Spy0329), UniProt Q5XDP9, EC 5.1.1.3
  L-glutamate = D-glutamate [RHEA:12813]
  Evidence for the pathway: by sequence model
